suberin monomers biosynthesis

Organism: Arabidopsis thaliana
Source: AraCyc 15.0

Reactions in order:
1. L-phenylalanine => trans-cinnamate + ammonium (EC 4.3.1.25, 4.3.1.24; PHENYLALANINE-AMMONIA-LYASE-RXN)
   enzyme: phenylalanine ammonia-lyase, encoded by PAL4 (AT3G10340.1); evidence: computational
   enzyme: phenylalanine ammonia-lyase, encoded by PAL3 (AT5G04230.2); evidence: computational, PMID 7888622
   enzyme: phenylalanine ammonia lyase, encoded by PAL1 (AT2G37040.1); cofactors: 3,5-dihydro-5-methylidene-4H-imidazol-4-one; evidence: experimental
   enzyme: phenylalanine ammonia-lyase, encoded by PAL2 (AT3G53260.1); evidence: author statement, computational, PMID 7888622
   enzyme: phenylalanine ammonia lyase, encoded by PAL2 (AT3G53260.1); evidence: computational
2. H+ + trans-cinnamate + oxygen + NADPH => H2O + NADP+ + 4-coumarate (EC 1.14.13.11; TRANS-CINNAMATE-4-MONOOXYGENASE-RXN)
   enzyme: cinnamate 4-hydroxylase, encoded by ATC4H (AT2G30490.1); located in endoplasmic reticulum; evidence: experimental, PMID 9085571. Note: The cDNA encoding cinnamate-4-hydroxylase (C4H - CYP73A5) was isolated from Arabidopsis thaliana, recombinant expressed in insect cells and its function demonstrated. It has been shown that Arabidopsis CYP73A5 is a single-copy gene and appears to be coordinatedly expressed with other genes coding for enzymes such as phenylalanin-ammonium-lyase (PAL) and cinnamoyl-ligases (4CL) [PMID 9085571].
3. H+ + 4-coumarate + NADPH + oxygen => trans-caffeate + H2O + NADP+ (EC 1.14.14.96; RXN-1103)
   enzyme: coumarate 3-hydroxylase, encoded by REF8 (AT2G40890.1); located in endoplasmic reticulum; evidence: experimental, PMID 11967091, 0011967091
4. trans-caffeate + coenzyme A + ATP => trans-caffeoyl-CoA + AMP + diphosphate (EC 6.2.1.12; RXN-1126)
   enzyme: caffeate coenzyme A ligase, encoded by 4CL1 (AT1G51680.1), 4CL2 (AT3G21240.1); evidence: experimental, PMID 23644174, 10417722
5. S-adenosyl-L-methionine + trans-caffeoyl-CoA => H+ + feruloyl-CoA + S-adenosyl-L-homocysteine (EC 2.1.1.104; CAFFEOYL-COA-O-METHYLTRANSFERASE-RXN)
   enzyme: caffeoyl-CoA O-methyltransferase, encoded by AT3G62000.2, AT1G67980.1, AT3G61990.1; evidence: computational
   enzyme: caffeoyl-CoA O-methyltransferase, encoded by AT4G34050.1; evidence: experimental, PMID 18547395. Note: Arabidopsis plants accumulate scopoletin, predominantly in roots. The caffeoyl-CoA O-methyltransferase, CCoAOMT1 (At4G34050), is involved in producing the precursor feruloyl-CoA. The amount of scopoletin in CCoAOMT1 mutant plant roots was only 30% of the level in wild-type roots. In an in vitro assay of the recombinant CCoAOMT1, caffeoyl-CoA was shown a good substrate. In contrast, the enzyme activity with caffeic acid was only 5% of the activity with caffeoyl-CoA.
   enzyme: caffeoyl-CoA 3-O-methyltransferase, encoded by AT4G34050.3; evidence: computational
   enzyme: caffeoyl-CoA O-methyltransferase, encoded by AT1G67990.1; evidence: experimental, PMID 19077165
   enzyme: caffeoyl-CoA O-methyltransferase, encoded by AT4G26220.1; evidence: computational, experimental, PMID 23416302, 23644174
6. S-adenosyl-L-methionine + trans-caffeate => H+ + ferulate + S-adenosyl-L-homocysteine (EC 2.1.1.68; RXN-1104)
   enzyme: trans-caffeate O-methyltransferase, encoded by AT4G26220.1; evidence: experimental, PMID 23416302
   enzyme: caffeate O-methyltransferase, encoded by OMT1 (AT5G54160.1); evidence: experimental, PMID 12777055
   enzyme: AT4G26220.1, encoded by AT4G26220.1; evidence: computational
   enzyme: caffeate O-methyltransferase, encoded by AT1G33030.1, AT1G51990.1; evidence: computational
   enzyme: AT5G54160.1, encoded by OMT1 (AT5G54160.1); evidence: computational
   enzyme: caffeate o-methyltransferase, encoded by OMT1 (AT5G54160.1); evidence: experimental, PMID 9349713, 10468559
   follows step 3
7. ferulate + ATP + coenzyme A => feruloyl-CoA + AMP + diphosphate (EC 6.2.1.34; 6.2.1.34-RXN)
   enzyme: ferulate coenzyme A ligase, encoded by 4CL1 (AT1G51680.1); evidence: experimental, PMID 23644174, 10417722
   enzyme: trans-feruloyl-CoA synthase, encoded by 4CL5 (AT3G21230.1); evidence: computational
   enzyme: 4-coumarate-CoA ligase, encoded by 4CL2 (AT3G21240.1)
   enzyme: ferulate coenzyme A ligase, encoded by 4CL3 (AT1G65060.1); evidence: experimental, PMID 10417722
8. feruloyl-CoA + tyramine => H+ + N-feruloyltyramine + coenzyme A (EC 2.3.1.110; TYRAMINE-N-FERULOYLTRANSFERASE-RXN)
   no enzyme is linked to this step in the database
   follows step 5
9. oleoyl-CoA + H2O => H+ + oleate + coenzyme A (EC 3.1.2.2; RXN-9666)
   enzyme: oleoyl-CoA thioesterase, encoded by AT1G01710.1; evidence: experimental, PMID 14660652
   enzyme: acyl-CoA thioesterase, encoded by AT1G01710.1; evidence: experimental, PMID 14660652
10. oleate + oxygen + NADPH + H+ => 18-hydroxyoleate + NADP+ + H2O (EC 1.14.13.205; RXN-16400)
   enzyme: oleate ω-hydroxylase, encoded by CYP704B1 (AT1G69500.1); evidence: experimental, PMID 19700560
11. 18-hydroxyoleate + NADP+ => 18-oxo-oleate + NADPH + H+ (EC 1.1.1; RXN-16416)
   no enzyme is linked to this step in the database
12. 18-oxo-oleate + NADP+ + H2O => α,ω-9Z-octadecenedioate + NADPH + 2 H+ (EC 1.2.1; RXN-16417)
   no enzyme is linked to this step in the database
13. α,ω-9Z-octadecenedioate + coenzyme A + ATP => ω-carboxy-(9Z)-octadec-9-enoyl-CoA + diphosphate + AMP (EC 6.2.1.3; RXN-16418)
   no enzyme is linked to this step in the database
14. palmitoyl-CoA + H2O => H+ + palmitate + coenzyme A (EC 3.1.2.2; PALMITOYL-COA-HYDROLASE-RXN)
   enzyme: AT2G30720.1, encoded by AT2G30720.1; evidence: computational
   enzyme: palmitoyl-CoA hydrolase, encoded by AT4G10030.1, AT3G52570.1; evidence: computational
   enzyme: acyl-CoA thioesterase, encoded by AT1G01710.1; evidence: experimental, PMID 14660652
   enzyme: palmitoyl-CoA thioesterase, encoded by AT1G01710.1; evidence: experimental, PMID 14660652
   enzyme: AT4G00520.2, encoded by AT4G00520.2; evidence: computational
   enzyme: AT5G48370.1, encoded by AT5G48370.1; evidence: computational
15. palmitate + oxygen + NADPH + H+ => 16-hydroxypalmitate + NADP+ + H2O (EC 1.14.13.205; RXN-16398)
   enzyme: palmitate ω-hydroxylase, encoded by CYP704B1 (AT1G69500.1); evidence: experimental, PMID 19700560
16. 16-hydroxypalmitate + coenzyme A + ATP => 16-hydroxypalmitoyl-CoA + diphosphate + AMP (EC 6.2.1.3; RXN-16389)
   no enzyme is linked to this step in the database
17. docosanoyl-CoA + NADPH + oxygen + H+ => 22-hydroxy-docosanoyl-CoA + NADP+ + H2O (EC 1.14.13; RXN-12155)
   enzyme: behenate ω-hydroxylase, encoded by AT1G13140.1, AT1G24540.1, AT1G13150.1, AT3G26125.1, AT5G08250.2; evidence: computational
   enzyme: very long chain fatty acid ω-hydroxylase, encoded by CYP86B1 (AT5G23190.1); located in endoplasmic reticulum; evidence: experimental, PMID 19525321
18. 22-hydroxy-docosanoyl-CoA + NADP+ => 22-oxo-docosanoyl-CoA + NADPH + H+ (EC 1.1.1; RXN-12156)
   no enzyme is linked to this step in the database
19. 22-oxo-docosanoyl-CoA + NADP+ + H2O => 22-carboxy-docosanoyl-CoA + NADPH + 2 H+ (EC 1.2.1; RXN-12157)
   no enzyme is linked to this step in the database

Genes (53): PAL4, PAL3, PAL1, PAL2, C4H, CYP98A3, 4CL1, 4CL2, AT3G62000, CCoAOMT1, CCOAMT, OMTF3, TSM1, AT4G26220, OMT1, AT1G33030, AT1G51990, 4CL5, 4CL3, AT1G01710, CYP704B1, AT2G30720, AT4G10030, AT3G52570, AT4G00520, AT5G48370, CYP86C3, CYP86B1, CYP86C1, CYP86C4, CYP86C2, AT5G08250, AT3G61200, AT3G16175, AT1G52191, AT1G04290, AT2G29590, AT2G47245, AAE13, ACOS5, LACS7, LACS4, AT4G11030, LACS1, LACS8, LACS3, LACS2, LACS9, LACS6, AAE1, AAE11, AAE7, AT3G06460

Identifier: PWY-1121
Pathway class: Metabolic Clusters; Plant Cell Structures
Linked pathways: docosanoyl-CoA -> very long chain fatty acid biosynthesis II; palmitoyl-CoA -> palmitate biosynthesis II (bacteria and plants); oleoyl-CoA -> oleate biosynthesis I (plants); L-phenylalanine -> L-phenylalanine biosynthesis II
Evidence: experimental
References: PMID 19525321

Summary:
Suberin is a polymeric plant cell wall constituent mainly found in the epidermal tissues of underground plant parts. Suberin consists of two domains, a polyaromatic and a polyaliphatic domain. The polyaromatics are predominately located within the primary cell wall, and the polyaliphatics are located between the primary cell wall and the plasmalemma. The two domains are supposed to be cross-linked. The exact qualitative and quantitative composition of suberin monomers varies in different species. The major monomers found in the potato tuber polyaliphatics are ω-hydroxyacids (mainly 18-hydroxyoleate) and α,ω-diacids (mainly α,ω-9Z-octadecenedioate). The monomers of the polyaromatics are hydroxycinnamic acids and derivatives. N-feruloyltyramine is a major aromatic monomer found in suberized potato tubers. In addition to the aromatics and aliphatics components, glycerol has been reported a major suberin component. The role of glycerol is proposed to interlink aliphatic monomers, and possibly also to link polyaliphatics to polyaromatics, during suberin polymer assembly [PMID 17259262]. The polymerization step of aromatic monomers has been shown to involve a peroxidase reaction. 

Note that the biosynthesis of suberin aliphatic monomers shares the same upstream reactions with cutin biosynthesis, and the biosynthesis of the aromatic monomers shares the same upstream reactions with lignin biosynthesis. Although both suberin and cutin contain aliphatic monomers, suberin differs from cutin by the chain length of aliphatic monomers, which can range from C16 to C32 (cutin only contains C16-C18). 

The pathway depicted here represents the biosynthesis of the major suberin monomers, namely 18-hydroxyoleate, α,ω-9Z-octadecenedioate, and N-feruloyltyramine, characterized in potato, as well as very long chain aliphatic monomers found in many plants. It also shows the production of 16-hydroxypalmitate, a precursor of an important component of aromatic suberin in Arabidopsis [PMID 19759341, 19846769].
